Wodarz2007 - Cytomegalovirus infection model with cytotoxic T lymphocyte response (Virtual Cell model)

Publication: PMID 17251133


Species
- x_0: initial 1e+06
- y_0: initial 0
- y_1: initial 0
- L_0: initial 0
- v_0: initial 1e+06
- z_a: initial 1e+06
- m_0_0: initial 1e+06
- m_1_0: initial 0
- m_2_0: initial 0
- m_3_0: initial 0
- m_4_0: initial 0
- m_5_0: initial 0
- m_6_0: initial 0
- m_7_0: initial 0
- m_8_0: initial 0

Reactions
1. Host_cell_proliferation: (nothing) => x_0
   rate = (lambda * sbmlRateFactor)
   with sbmlRateFactor = 277.778 3600 second.litre.uM.s-1.mol-1
   in COMpartment
2. Host_cell_death: x_0 => (nothing)
   rate = (sbmlRateFactor * d * x_0 * x_0_ConcFactor)
   with sbmlRateFactor = 277.778 3600 second.litre.uM.s-1.mol-1, x_0_ConcFactor = 1e-06 mol.litre-1.uM-1
   in COMpartment
3. Infection_1: x_0 <=> y_0
   modifier: v_0 (raises the rate)
   rate = (sbmlRateFactor * beta * x_0 * x_0_ConcFactor * v_0 * v_0_ConcFactor)
   with sbmlRateFactor = 277.778 3600 second.litre.uM.s-1.mol-1, x_0_ConcFactor = 1e-06 mol.litre-1.uM-1, v_0_ConcFactor = 1e-06 mol.litre-1.uM-1
   in COMpartment
4. Infection_2: x_0 <=> L_0
   modifier: v_0 (raises the rate)
   rate = (sbmlRateFactor * gamma * x_0 * x_0_ConcFactor * v_0 * v_0_ConcFactor)
   with sbmlRateFactor = 277.778 3600 second.litre.uM.s-1.mol-1, x_0_ConcFactor = 1e-06 mol.litre-1.uM-1, v_0_ConcFactor = 1e-06 mol.litre-1.uM-1
   in COMpartment
5. Infected_cell_death_1: y_0 => (nothing)
   rate = (sbmlRateFactor * a0 * y_0 * y_0_ConcFactor)
   with sbmlRateFactor = 277.778 3600 second.litre.uM.s-1.mol-1, y_0_ConcFactor = 1e-06 mol.litre-1.uM-1
   in COMpartment
6. Infected_cell_infection_progression_1: y_0 <=> y_1
   rate = (sbmlRateFactor * eta * y_0 * y_0_ConcFactor)
   with sbmlRateFactor = 277.778 3600 second.litre.uM.s-1.mol-1, y_0_ConcFactor = 1e-06 mol.litre-1.uM-1
   in COMpartment
7. Infected_cell_infection_progression_2: L_0 <=> y_0
   rate = (sbmlRateFactor * phi * L_0 * L_0_ConcFactor)
   with sbmlRateFactor = 277.778 3600 second.litre.uM.s-1.mol-1, L_0_ConcFactor = 1e-06 mol.litre-1.uM-1
   in COMpartment
8. CTL_induced_infected_cell_death_1: y_0 => (nothing)
   modifier: z_a (raises the rate)
   rate = (sbmlRateFactor * pa * y_0 * y_0_ConcFactor * z_a * z_a_ConcFactor)
   with sbmlRateFactor = 277.778 3600 second.litre.uM.s-1.mol-1, y_0_ConcFactor = 1e-06 mol.litre-1.uM-1, z_a_ConcFactor = 1e-06 mol.litre-1.uM-1
   in COMpartment
9. Infected_cell_death_2: y_1 => (nothing)
   rate = (sbmlRateFactor * a1 * y_1 * y_1_ConcFactor)
   with sbmlRateFactor = 277.778 3600 second.litre.uM.s-1.mol-1, y_1_ConcFactor = 1e-06 mol.litre-1.uM-1
   in COMpartment
10. CTL_induced_infected_cell_death_2: y_1 => (nothing)
   modifier: z_a (raises the rate)
   rate = (sbmlRateFactor * pa * y_1 * y_1_ConcFactor * z_a * z_a_ConcFactor)
   with sbmlRateFactor = 277.778 3600 second.litre.uM.s-1.mol-1, y_1_ConcFactor = 1e-06 mol.litre-1.uM-1, z_a_ConcFactor = 1e-06 mol.litre-1.uM-1
   in COMpartment
11. Infected_cell_death_3: L_0 => (nothing)
   rate = (sbmlRateFactor * d * L_0 * L_0_ConcFactor)
   with sbmlRateFactor = 277.778 3600 second.litre.uM.s-1.mol-1, L_0_ConcFactor = 1e-06 mol.litre-1.uM-1
   in COMpartment
12. Virus_particle_production: (nothing) => v_0
   modifier: y_1 (raises the rate)
   rate = (sbmlRateFactor * k * y_1 * y_1_ConcFactor)
   with sbmlRateFactor = 277.778 3600 second.litre.uM.s-1.mol-1, y_1_ConcFactor = 1e-06 mol.litre-1.uM-1
   in COMpartment
13. Viral_particle_degradation: v_0 => (nothing)
   rate = (sbmlRateFactor * u * v_0 * v_0_ConcFactor)
   with sbmlRateFactor = 277.778 3600 second.litre.uM.s-1.mol-1, v_0_ConcFactor = 1e-06 mol.litre-1.uM-1
   in COMpartment
14. Precursor_T_cell_differentiation_2: (nothing) => z_a
   modifier: m_8_0 (raises the rate)
   rate = (sbmlRateFactor * alpha * m_8_0 * m_8_0_ConcFactor)
   with sbmlRateFactor = 277.778 3600 second.litre.uM.s-1.mol-1, m_8_0_ConcFactor = 1e-06 mol.litre-1.uM-1
   in COMpartment
15. Infection_induced_CTL_proliferation_stimulation: (nothing) => z_a
   modifiers: y_0 (raises the rate), y_1 (raises the rate)
   rate = (sbmlRateFactor * ca * ((y_0 * y_0_ConcFactor) + (y_1 * y_1_ConcFactor)) * z_a * z_a_ConcFactor)
   with sbmlRateFactor = 277.778 3600 second.litre.uM.s-1.mol-1, y_0_ConcFactor = 1e-06 mol.litre-1.uM-1, y_1_ConcFactor = 1e-06 mol.litre-1.uM-1, z_a_ConcFactor = 1e-06 mol.litre-1.uM-1
   in COMpartment
16. CTL_cell_death: z_a => (nothing)
   rate = (sbmlRateFactor * ba * z_a * z_a_ConcFactor)
   with sbmlRateFactor = 277.778 3600 second.litre.uM.s-1.mol-1, z_a_ConcFactor = 1e-06 mol.litre-1.uM-1
   in COMpartment
17. Naive_CTL_division_1: m_0_0 <=> 2 m_1_0
   rate = (sbmlRateFactor * r * m_0_0 * m_0_0_ConcFactor)
   with sbmlRateFactor = 277.778 3600 second.litre.uM.s-1.mol-1, m_0_0_ConcFactor = 1e-06 mol.litre-1.uM-1
   in COMpartment
18. Naive_CTL_division_2: m_1_0 <=> 2 m_2_0
   rate = (sbmlRateFactor * r * m_1_0 * m_1_0_ConcFactor)
   with sbmlRateFactor = 277.778 3600 second.litre.uM.s-1.mol-1, m_1_0_ConcFactor = 1e-06 mol.litre-1.uM-1
   in COMpartment
19. Naive_CTL_division_3: m_2_0 <=> 2 m_3_0
   rate = (sbmlRateFactor * r * m_2_0 * m_2_0_ConcFactor)
   with sbmlRateFactor = 277.778 3600 second.litre.uM.s-1.mol-1, m_2_0_ConcFactor = 1e-06 mol.litre-1.uM-1
   in COMpartment
20. Naive_CTL_division_4: m_3_0 <=> 2 m_4_0
   rate = (sbmlRateFactor * r * m_3_0 * m_3_0_ConcFactor)
   with sbmlRateFactor = 277.778 3600 second.litre.uM.s-1.mol-1, m_3_0_ConcFactor = 1e-06 mol.litre-1.uM-1
   in COMpartment
21. Naive_CTL_division_5: m_4_0 <=> 2 m_5_0
   rate = (sbmlRateFactor * r * m_4_0 * m_4_0_ConcFactor)
   with sbmlRateFactor = 277.778 3600 second.litre.uM.s-1.mol-1, m_4_0_ConcFactor = 1e-06 mol.litre-1.uM-1
   in COMpartment
22. Naive_CTL_division_6: m_5_0 <=> 2 m_6_0
   rate = (sbmlRateFactor * r * m_5_0 * m_5_0_ConcFactor)
   with sbmlRateFactor = 277.778 3600 second.litre.uM.s-1.mol-1, m_5_0_ConcFactor = 1e-06 mol.litre-1.uM-1
   in COMpartment
23. Naive_CTL_division_7: m_6_0 <=> 2 m_7_0
   rate = (sbmlRateFactor * r * m_6_0 * m_6_0_ConcFactor)
   with sbmlRateFactor = 277.778 3600 second.litre.uM.s-1.mol-1, m_6_0_ConcFactor = 1e-06 mol.litre-1.uM-1
   in COMpartment
24. Naive_CTL_division_8: m_7_0 <=> 2 m_8_0
   rate = (sbmlRateFactor * r * m_7_0 * m_7_0_ConcFactor)
   with sbmlRateFactor = 277.778 3600 second.litre.uM.s-1.mol-1, m_7_0_ConcFactor = 1e-06 mol.litre-1.uM-1
   in COMpartment
25. Precursor_T_cell_differentiation_1: m_8_0 => (nothing)
   rate = (sbmlRateFactor * r * m_8_0 * m_8_0_ConcFactor)
   with sbmlRateFactor = 277.778 3600 second.litre.uM.s-1.mol-1, m_8_0_ConcFactor = 1e-06 mol.litre-1.uM-1
   in COMpartment

Parameters
R0 = ((beta + (gamma * phi / (phi + d))) * lambda * eta / (d * a1 * (a0 + eta))); a0 = 0.1; a1 = 0.2; k = 1; u = 1; lambda = 10; d = 0.1; beta = 0.1; gamma = 0.5; alpha = 0.2; phi = 0.1; eta = 0.01
pa = 1e-06; ca = 15.5; r = 1; ba = 0.1